MNXR191115: D-glycero-D-manno-heptose 1,7-bisphosphate phosphatase

Reaction: D-Glycero-D-manno-heptose 1-phosphate (MNXM1107954) + phosphate (MNXM9) = H(+) (MNXM1) + D-glycero-beta-D-manno-heptose 1,7-bisphosphate (MNXM731697) + H2O (WATER)
Mass and charge balanced.
Compounds:
- D-Glycero-D-manno-heptose 1-phosphate (MNXM1107954; biggM:gmhep1p), C7H14O10P, charge -1, SMILES O=P([O-])(O)OC1OC(C(O)CO)C(O)C(O)C1O
- phosphate (MNXM9; chebi:43474), HO4P, charge -2, SMILES [H]OP(=O)([O-])[O-]
- H(+) (MNXM1; mnx:PROTON), H, charge 1, SMILES [H+]
- D-glycero-beta-D-manno-heptose 1,7-bisphosphate (MNXM731697; chebi:60208), C7H12O13P2, charge -4, SMILES O=P([O-])([O-])OC[C@@H](O)[C@H]1O[C@@H](OP(=O)([O-])[O-])[C@@H](O)[C@@H](O)[C@@H]1O
- H2O (WATER; mnx:WATER), H2O, charge 0, SMILES [H]O[H]

The same reaction in each source database:
- BiGG GMHEPPA (D-glycero-D-manno-heptose 1,7-bisphosphate phosphatase): D-Glycero-D-manno-heptose 1-phosphate + Phosphate = D-Glycero-D-manno-heptose 1,7-bisphosphate + H2O H2O
- VMH GMHEPPA: Water + D-Glycero-D-manno-heptose 1,7-bisphosphate => hydrogenphosphate + D-Glycero-D-manno-heptose 1-phosphate
